Pathway: CTP biosynthesis via de novo pathway
Organism: Methylobacillus flagellatus (strain ATCC 51484 / DSM 6875 / VKM B-1610 / KT)

Class: Pyrimidine metabolism

Sub-pathway: UDP from UMP (UMPK route)
Step 1 of 1: Uridylate kinase, gene pyrH (Mfla_1528), UniProt Q1H141, EC 2.7.4.22
  UMP + ATP = UDP + ADP [RHEA:24400]
  Regulation: Inhibited by UTP.
  Location: Cytoplasm
  Evidence for the pathway: by sequence model

Sub-pathway: CTP from UDP
Step 2 of 2: CTP synthase, gene pyrG (Mfla_1911), UniProt Q1H009, EC 6.3.4.2
  UTP + L-glutamine + ATP + H2O = CTP + L-glutamate + ADP + phosphate + 2 H(+) [RHEA:26426]
  L-glutamine + H2O = L-glutamate + NH4(+) [RHEA:15889]
  UTP + NH4(+) + ATP = CTP + ADP + phosphate + 2 H(+) [RHEA:16597]
  Regulation: Allosterically activated by GTP, when glutamine is the substrate; GTP has no effect on the reaction when ammonia is the substrate. The allosteric effector GTP functions by stabilizing the protein conformation that binds the tetrahedral intermediate(s) formed during glutamine hydrolysis. Inhibited by the product CTP, via allosteric rather than competitive inhibition.
  Function: Catalyzes the ATP-dependent amination of UTP to CTP with either L-glutamine or ammonia as the source of nitrogen. Regulates intracellular CTP levels through interactions with the four ribonucleotide triphosphates.
  Evidence for the pathway: by sequence model
